Class: enzyme

Members:
ATP citrate lyase: ACLY (ATP citrate lyase)
isocitrate dehydrogenase (NADP(+)) 1: IDH1 (isocitrate dehydrogenase (NADP(+)) 1)

Target family: Citrate metabolism